MNXR203934: reaction in the MetaNetX namespace

Reaction: (R)-3-hydroxy-cis-dodec-5-enoyl-[acyl-carrier protein] (MNXM1563582) = trans-3-cis-5-dodecenoyl-[acyl-carrier protein] (MNXM1564101) + H2O (WATER)
Not balanced or not checked.
Compounds:
- (R)-3-hydroxy-cis-dodec-5-enoyl-[acyl-carrier protein] (MNXM1563582; vmhM:3hcddec5eACP), C23H41N2O9PS*, charge -1, SMILES [*]OP(=O)([O-])OCC(C)(C)C(O)C(=O)NCCC(=O)NCCSC(=O)CC(O)CC=CCCCCCC
- trans-3-cis-5-dodecenoyl-[acyl-carrier protein] (MNXM1564101; vmhM:t3c5ddeceACP), C23H39N2O8PS*, charge -1, SMILES [*]OP(=O)([O-])OCC(C)(C)C(O)C(=O)NCCC(=O)NCCSC(=O)CC=C/C=C/CCCCCC
- H2O (WATER; mnx:WATER), H2O, charge 0, SMILES [H]O[H]

The same reaction in each source database:
- VMH 3HAD121: (R)-3-hydroxy-cis-dodec-5-enoyl-[acyl-carrier protein] => Water + trans-3-cis-5-dodecenoyl-[acyl-carrier protein]
